Relations of Homo sapiens FMO5 in HumanCyc, through Pathway Commons
Pathway Commons derived these pairs by rule from the database's reactions. Any PMIDs belong to those reactions, and may not test the pair.

FMO5 controls consumption of N,N-dimethylaniline.
FMO5 controls production of N,N-dimethylaniline N-oxide.